Pathway: 7,8-dihydroneopterin triphosphate biosynthesis
Organism: Streptococcus pyogenes

Class: Cofactor biosynthesis

Sub-pathway: 7,8-dihydroneopterin triphosphate from GTP
Step 1 of 1: GTP cyclohydrolase 1, gene folE, UniProt P0C0C1, EC 3.5.4.16
  GTP + H2O = 7,8-dihydroneopterin 3'-triphosphate + formate + H(+) [RHEA:17473]
